Bbs10 mouse PMID:40151639
GO-CAM causal activity model. Organism: Mus musculus.
Gene products: Bbs10

Activities:
1. activity of Bbs10 [PMID 40151639]
   is causally upstream of or within step 2 (DNA damage response) [PMID 40151639]
2. DNA damage response
   occurs in: photoreceptor cell [PMID 40151639]
3. activity of Bbs10 [PMID 40151639]
   is causally upstream of or within step 4 (spindle assembly checkpoint signaling) [PMID 40151639]
4. spindle assembly checkpoint signaling
   occurs in: retinal progenitor cell [PMID 40151639]